EC 2.5.1.18: glutathione transferase (BRENDA) (part 7 of 27)
Cloning in Homo sapiens: expression of wild-type and mutant enzymes in Escherichia coli [Grahn 2006]; expression of wild-type and mutant N-terminally His6-tagged isozymes GST T1-1 in Escherichia coli strain XL-1 blue [Shokeer 2005]; expression of isozymes in Escherichia coli [Hayeshi 2007]; isozyme GSTO2, cloning from a human fetal brain cDNA library, DNA and amino acid sequence determination and analysis, expression analysis, expression of isozyme GSTO2-EGFP fusion protein in cytoplasm of COS-7 cells and in cytoplasma and nucleus of L-02, QGY-7703 and SMMC-7721 cells, expression of His-tagged isozyme GSTO2 in Escherichia coli strain M15 [Wang 2005]; expression of wild-type and mutant isozyme GST T1-1 [Tars 2006]; construction of large libraries of isozyme GST T1-1 constructed by error prone PCR, DNA shuffling, saturation mutagenesis, or a random mutagenesis in conjunction with homologous recombination, screening for improved catalytic activity towards CMAC in a quantitative fashion using flow cytometry, up to a 20000fold increase in kcat/KM compared to wild-type GSTT1-1 is achieved, residue Trp234 is important, overview, recombinant expression of wild-type and mutants as His6-tagged enzymes [Griswold 2006]; co-expression of HA-tagged GST P1 with Flag-tagged DELTAMEKK1 in HEK-293 cells, the overexpression of isozyme GST P1 leads to inhibition of both DELTAMEKK1- and etoposide-induced apoptosis, and inhibition of procaspase-3 activation and PARP cleavage, overview [Zhao 2006]; expressed in Escherichia coli [Kurtovic 2008a, Ivarsson 2007, Zheng 2008, Fujikawa 2008, Parker 2008, Xie 2020]; expressed in Escherichia coli BL21(DE3) cells [Cho 2007]; mutant enzymes expressed in Escherichia coli [Huang 2008b]; expressed in Escherichia coli XL-1 Blue cells [Kurtovic 2008b]; expressed in Escherichia coli BL21 (DE3) cells [Wu 2007]; expressed in Escherichia coli BL21 cells [Jenkins 2008]; recombinant expression of the His6-tagged wild-type and mutant isozymes GST T1-1 in Escherichia coli [Larsson 2010]; expression of wild-type and mutant isozyme GSTA4-4, and of isozyme GSTA1-1GIMFhelix mutant in Escherichia coli [Balogh 2010]; isozymes GSTP1-1 and GSTM2-2, expression in Escherichia coli [Pezzola 2010]; isozymes GST A1-1 and GST A4-4, expression in Escherichia coli strain XL-1 Blue, expression of mutant GIMFhelix in Escherichia coli strain Rosetta-gami B(DE3) [Blikstad 2008]; overexpression of wild-type and mutant R15L isozyme GSTA1-1 in Escherichia coli strain BL21(DE3) [Gildenhuys 2010]
Cloning in Homo sapiens: expression of wild-type GSTA1-1 and mutants in Escherichia coli strain BL21 (DE3) pLysS [Achilonu 2010]; expression of His-tagged enzyme in Escherichia coli [Wang 2011]; gene GSTA1, localized at 6p12.2, phylogenetic classification of the cytosolic GSTs, overview. Expression in HepG2, GLC4 and Caco-2 cell lines [Board 2013]; gene GSTA2, localized at 6p12.2, phylogenetic classification of the cytosolic GSTs, overview [Board 2013]; gene GSTA3, localized at 6p12.2, phylogenetic classification of the cytosolic GSTs, overview [Board 2013]; gene GSTA4, localized at 6p12.2, phylogenetic classification of the cytosolic GSTs, overview [Board 2013]; gene GSTA5, localized at 6p12.2, phylogenetic classification of the cytosolic GSTs, overview [Board 2013]; gene GSTM1, localized at 1p13.3, phylogenetic classification of the cytosolic GSTs, overview [Board 2013]; gene GSTM2, localized at 1p13.3, phylogenetic classification of the cytosolic GSTs, overview [Board 2013]; gene GSTM3, localized at 1p13.3, phylogenetic classification of the cytosolic GSTs, overview [Board 2013]; gene GSTM4, localized at 1p13.3, phylogenetic classification of the cytosolic GSTs, overview [Board 2013]; gene GSTM5, localized at 1p13.3, phylogenetic classification of the cytosolic GSTs, overview [Board 2013]; gene GSTO1, localized at 10q25.1, phylogenetic classification of the cytosolic GSTs, overview [Board 2013]; gene GSTO2, localized at 10q25.1, phylogenetic classification of the cytosolic GSTs, overview [Board 2013]; gene GSTP1, localized at 11p13.3, phylogenetic classification of the cytosolic GSTs, overview [Board 2013]; gene GSTS1, localized at 4q22.3, phylogenetic classification of the cytosolic GSTs, overview [Board 2013]; gene GSTT1, localized at 22q11.23, phylogenetic classification of the cytosolic GSTs, overview [Board 2013]; gene GSTZ1, localized at 14q24.3, phylogenetic classification of the cytosolic GSTs, overview [Board 2013]; genes GSTT2 and GSTT2B, localized at 22q11.23, phylogenetic classification of the cytosolic GSTs, overview [Board 2013]; GSTP1-1 expression in Escherichia coli [Mukanganyama 2011]; expression of isozyme GSTA1-1 in Escherichia coli strain BL21 (DE3) [Koutsoumpli 2012]; isozyme GSTA1-1 expression in Escherichia coli strain BL21(DE3), expression of His-tagged isozymes GSTO1-1 and GSTT2-2 in Escherichia coli strain M15[pREP4] [Chronopoulou 2012a]; transient expression of His6-tagged wild-type hGSTZ1-1 and mutant seleno-hGSTZ1-1 in HEK-293T cells, expression of GSTZ1-1 in Escherichia coli strain M15 [Yin 2013]
Purification in Homo sapiens: 3 forms, homogeneity [Radulovic 1985]; forms: alpha, beta, gamma, delta, epsilon and a species with a very low isoelectric point [Habig 1981a]; an acidic and a basic form [Guthenberg 1986]; 13 isoforms [Vander Jagt 1985]; multiple forms [Simons 1977]; wild type and mutants [Caccuri 1996]; P1-1, A1-1 and M1-1 [Berhane 1994]; isoenzyme P1-1 [Ricci 1996]; GST pi [Whalen 1996]; recombinant [Park 2005a]; recombinant wild-type and mutant enzymes from Escherichia coli by cation exchange chromatography and S-hexylglutathione affinity chromatography, respectively [Grahn 2006]; recombinant wild-type and mutant N-terminally His6-tagged isozymes GST T1-1 from Escherichia coli strain XL-1 blue by nickel affinity chromatography [Shokeer 2005]; recombinant isozymes from Escherichia coli by S-hexylglutathione affinity chromatography to homogeneity [Hayeshi 2007]; recombinant His-tagged isozyme GSTO2 by glutathione affinity chromatography [Wang 2005]; nickel-immobilized metal ion affinity chromatography [Kurtovic 2008a]; GSH-affinity column chromatography [Ivarsson 2007]; glutathione Sepharose column chromatography [Cho 2007]; nickel-agarose column chromatography [Zheng 2008]; Ni-NTA column chromatography [Huang 2008b]; GSTrap-Hp column chromatography [Parker 2008]; Ni-IMAC affinity column chromatography [Kurtovic 2008b]; IDA-Ni2+ affinity column chromatography and glutathione Sepharose 4B column chromatography [Wu 2007]; hexyl-glutathione-agarose bead chromatography [Jenkins 2008]; recombinant wild-type and mutant isozyme GSTA4-4, and recombinant isozyme GSTA1-1GIMFhelix mutant from Escherichia coli by glutathione affinity chromatography and gel filtration [Balogh 2010]; recombinant isozymes GSTP1-1 and GSTM2-2 from Escherichia coli [Pezzola 2010]; recombinant isozymes GST A1-1 and GST A4-4 and recombinant mutant GIMFhelix from Escherichia coli by glutathione affinity chromatography [Blikstad 2008]; recombinant wild-type and mutant R15L isozyme GSTA1-1 from Escherichia coli strain BL21(DE3) by ion exchange chromatography [Gildenhuys 2010]; recombinant His-tagged enzyme from Escherichia coli by nickel affinity chromatography and dialysis [Wang 2011]; recombinant GSTP1-1 from Escherichia coli [Mukanganyama 2011]; recombinant isozyme GSTA1-1 from Escherichia coli strain BL21 (DE3) by glutathione affinity chromatography [Koutsoumpli 2012]; recombinant isozyme GSTA1-1 from Escherichia coli strain BL21(DE3) by glutathione affinity chromatography, recombinant His-tagged isozymes GSTO1-1 and GSTT2-2 in Escherichia coli strain M15[pREP4] by nickel affinity chromatography [Chronopoulou 2012a]
Purification in Homo sapiens: recombinant His6-tagged wild-type hGSTZ1-1 and mutant seleno-hGSTZ1-1 from HEK-293T cells by nickel affinity chromatography [Yin 2013]
Application in Homo sapiens: drug development (the enzyme is a target for development of irreversible GST inhibitors as anticancer agents based on prostaglandins) [Sanchez-Gomez 2007]; medicine (GSTs catalyzing inactivation of anticancer drugs may find clinical use in protecting sensitive normal tissues to toxic side effects in treated patients, and as selectable markers in gene therapy) [Larsson 2010]; medicine (dichloroacetate, a degradation product of chloral hydrate, is further metabolized by glutathione transferase zeta 1, and inhibits its own metabolism through depletion/inactivation of GSTZ1/MAAI with repeated exposure, resulting in lower plasma clearance of the drug and the accumulation of the urinary biomarker maleylacetone. The amount of dichloroacetate produced from clinically relevant doses of chloral hydrate, although insufficient to alter dichloroacetate kinetics, is sufficient to inhibit MAAI and tyrosine catabolism) [Shroads 2015]
Names used in Homo sapiens: glutathione transferase zeta [Board 2003]; glutathione transferase Zeta 1-1 (variants glutathione transferase Zeta 1a-1a, glutathione transferase Zeta 1b-1b, glutathione transferase Zeta 1c-1c, glutathione transferase Zeta 1d-1d) [Board 2003]; hGSTZ1-1 [Board 2003]; Ya-GST [Prabhu 2003]; glutathione S-transferase A3-3 [Gu 2004]; hGSTA-3 [Gu 2004]; glutathione S-transferase P1-1 [Park 2005a, Wu 2007, Wang 2009, Yang 2010]; glutathione transferase A1-1 [Grahn 2006, Gildenhuys 2010]; glutathione-S-transferase [Sanchez-Gomez 2007]; GST [Sanchez-Gomez 2007, Shokeer 2005, Hayeshi 2007, Wang 2005, Ricci 2005, Tars 2006, Griswold 2006, Torres-Rivera 2008a, Pezzola 2010, Blikstad 2008, Appiah-Opong 2009, Achilonu 2010, Board 2013, Mukanganyama 2011]; glutathione S-transferase [Hayeshi 2007, Wang 2005, Ricci 2005, Tars 2006, Zhao 2006, Cannady 2006, Torres-Rivera 2008a, Kurtovic 2008a, Eklund 2007, Cho 2007, Fujikawa 2008, Appiah-Opong 2009]; cGST [Cannady 2006]; GST A1-1 (isozyme) [Kurtovic 2008a, Eklund 2007]; GST A2-2 (isozyme) [Kurtovic 2008a, Eklund 2007]; GST A3-3 (isozyme) [Kurtovic 2008a, Eklund 2007]; GST A4-4 (isozyme) [Eklund 2007]; GST M1-1 (isozyme) [Eklund 2007]; GST M2-2 (isozyme) [Eklund 2007]; GST M4-4 (isozyme) [Eklund 2007]; GST M5-5 (isozyme) [Eklund 2007]; GST O1-1 (isozyme) [Eklund 2007]; GST P1-1 (isozyme) [Eklund 2007]; GST T1-1 (isozyme) [Eklund 2007]; GST Z1-1 (isozyme) [Eklund 2007]; glutathione transferase M1-1 [Ivarsson 2007]; GST M1-1 (originally called GST mu) [Ivarsson 2007]; GSTP-1 (phi class GST) [Cho 2007]; glutathione transferase zeta1-1 [Zheng 2008]; GSTZ1-1 [Zheng 2008, Board 2013]; GSTP1 [Fujikawa 2008]; glutathione S-transferase pi [Huang 2008b]; GST P1-1 [Huang 2008b, Parker 2008, Yang 2010]; GST pi [Huang 2008b]; glutathione transferase P1-1 [Parker 2008, Mukanganyama 2011, Zompra 2016]; glutathione transferase Pi [Parker 2008]; alpha class glutathione transferase [Kurtovic 2008b]; GSTA1-1 (isozyme) [Kurtovic 2008b]; GSTA2-2 (isozyme) [Kurtovic 2008b]; GSTA3-3 (isozyme) [Kurtovic 2008b]; GSTP 1-1 [Wu 2007]; glutathione-S-transferase pi [Jenkins 2008]; GSTP [Jenkins 2008]; glutathione transferase T1-1 [Josephy 2009]; GST T1-1 [Josephy 2009, Larsson 2010, Shokeer 2010]; theta-class glutathione transferase [Larsson 2010]; glutathione transferase A4-4 [Balogh 2010]; GSTA4-4 [Balogh 2010, Board 2013]; GST A1-1 [Blikstad 2008]; theta class glutathione transferase T1-1 [Shokeer 2010]; theta class GST [Shokeer 2010, Board 2013]
Names used in Homo sapiens: alpha GST [Gildenhuys 2010]; GSTP1-1 [Wang 2009, Board 2013, Mukanganyama 2011, Dourado 2010]; glutathione-transferase [Achilonu 2010]; GSTA1-1 [Achilonu 2010, Board 2013, Koutsoumpli 2012]; GSTk [Wang 2011]; kappa class glutathione transferase [Wang 2011]; Kappa class GST [Wang 2011]; Alpha class GST [Board 2013]; GST1 (formerly) [Board 2013]; GST4 [Board 2013]; GST5 [Board 2013]; GSTA2-2 [Board 2013]; GSTA3-3 [Board 2013]; GSTA5-5 [Board 2013]; GSTM1-1 [Board 2013, Dourado 2010]; GSTM2-2 [Board 2013]; GSTM3-3 [Board 2013]; GSTM4-4 [Board 2013]; GSTM5-5 [Board 2013]; GSTO1-1 [Board 2013, Dai 2019, Xie 2020]; GSTO2-2 [Board 2013]; GSTS1-1 [Board 2013]; GSTT1-1 [Board 2013]; GSTT2-2 [Board 2013]; GSTT2B-2B [Board 2013]; Mu class GST [Board 2013]; Omega class GST [Board 2013]; Pi class GST [Board 2013]; Sigma class GST [Board 2013]; Zeta class GST [Board 2013]; glutathione transferase M2-2 [Norrgard 2011]; GST M2-2 [Norrgard 2011]; hGSTA1-1 [Chronopoulou 2012a]; selenium-containing glutathione transferase zeta1-1 [Yin 2013]; seleno-hGSTZ1-1 [Yin 2013]; glutathione S-transferase 2 [Ahmad 2013]; MGST2 [Ahmad 2013]; glutathione transferase zeta 1 [Shroads 2015]; Gstz1 [Shroads 2015]; MAAI [Shroads 2015]; maleylacetoacetate isomerase, EC 5.2.1.2, bifunctional enzyme [Shroads 2015]; GSTP1-1 (isoform) [Zompra 2016]; glutathione S-transferase omega 1 [Dai 2019]; glutathione transferase omega-1 [Xie 2020]

References:
[Radulovic 1985] Radulovic, L.L.; Kulkarni, A.P. A rapid, novel high performance liquid chromatography method for the purification of glutathione S-transferase: an application to the human placental enzyme (1985), Biochem. Biophys. Res. Commun., 128, 75-81.
[Habig 1981a] Habig, W.H.; Jakoby, W.B. Glutathione S-transferases (rat and human) (1981), Methods Enzymol., 77, 218-231.
[Guthenberg 1986] Guthenberg, C.; Warholm, M.; Rane, A.; Mannervik, B. Two distinct forms of glutathione transferase from human foetal liver. Purification and comparison with isoenzymes isolated from adult liver and placenta (1986), Biochem. J., 235, 741-745.
[Vander Jagt 1985] Vander Jagt, D.L.; Hunsaker, L.A.; Garcia, K.B.; Royer, R.E. Isolation and characterization of the multiple glutathione S-transferases from human liver. Evidence for unique heme-binding sites (1985), J. Biol. Chem., 260, 11603-11610.
[Simons 1977] Simons, P.C.; Vander Jagt, D.L. Purification of glutathione S-transferases from human liver by glutathione-affinity chromatography (1977), Anal. Biochem., 82, 334-341.
[Caccuri 1996] Caccuri, A.M.; Ascenzi, P.; Antonini, G.; Parker, M.W.; Oakley, A.J.; Chiessi, E.; Nuccetelli, M.; Battistoni, A.; Bellizia, A.; Ricci, G. Structural flexibility modulates the activity of human glutathione transferase P1-1. Influence of a poor co-substrate on dynamics and kinetics of human glutathione transferase (1996), J. Biol. Chem., 271, 16193-16198.
[Berhane 1994] Berhane, K.; Widersten, M.; Engstroem, A.; Kozarich, J.W.; Mannervik, B. Detoxication of base propenals and other alpha,beta-unsaturated aldehyde products of radical reactions and lipid peroxidation by human glutathione transferases (1994), Proc. Natl. Acad. Sci. USA, 91, 1480-1484.
[Ricci 1996] Ricci, G.; Caccuri, A.M.; Lo Bello, M.; Rosato, N.; Mei, G.; Nicotra, M.; Chiessi, E.; Mazzetti, A.P.; Federici, G. Structural flexibility modulates the activity of human glutathione transferase P1-1. Role of helix 2 flexibility in the catalytic mechanism (1996), J. Biol. Chem., 271, 16187-16192.
[Whalen 1996] Whalen, R.; Kempner, E.S.; Boyer, T.D. Structural studies of a human pi class glutathione S-transferase. Photoaffinity labeling of the active site and target size analysis (1996), Biochem. Pharmacol., 52, 281-288.
[Board 2003] Board, P.G.; Taylor, M.C.; Coggan, M.; Parker, M.W.; Lantum, H.B.; Anders, M.W. Clarification of the role of key active site residues of glutathione transferase zeta/maleylacetoacetate isomerase by a new spectrophotometric technique (2003), Biochem. J., 374, 731-737.
[Prabhu 2003] Prabhu, K.S.; Reddy, P.V.; Liken, A.D.; Jones, E.C.; Yennawar, H.P.; Reddy, C.C. Identification, characterization, and properties of a class alpha microsomal glutathione S-transferase (2003), Adv. Exp. Med. Biol., 525, 189-192.
[Gu 2004] Gu, Y.; Guo, J.; Pal, A.; Pan, S.S.; Zimniak, P.; Singh, S.V.; Ji, X. Crystal structure of human glutathione S-transferase A3-3 and mechanistic implications for its high steroid isomerase activity (2004), Biochemistry, 43, 15673-15679.
[Park 2005a] Park, H.J.; Koh, J.U.; Ahn, S.Y.; Kong, K.H. Functional studies of tyrosine 108 residue in the active site of human glutathione S-transferase P1-1 (2005), Bull. Korean Chem. Soc., 26, 433-439.
[Grahn 2006] Grahn, E.; Novotny, M.; Jakobsson, E.; Gustafsson, A.; Grehn, L.; Olin, B.; Madsen, D.; Wahlberg, M.; Mannervik, B.; Kleywegt, G.J. New crystal structures of human glutathione transferase A1-1 shed light on glutathione binding and the conformation of the C-terminal helix (2006), Acta crystallogr. Sect. D, 62, 197-207.
[Sanchez-Gomez 2007] Sanchez-Gomez, F.J.; Gayarre, J.; Avellano, M.I.; Perez-Sala, D. Direct evidence for the covalent modification of glutathione-S-transferase P1-1 by electrophilic prostaglandins: implications for enzyme inactivation and cell survival (2007), Arch. Biochem. Biophys., 457, 150-159.
[Shokeer 2005] Shokeer, A.; Larsson, A.K.; Mannervik, B. Residue 234 in glutathione transferase T1-1 plays a pivotal role in the catalytic activity and the selectivity against alternative substrates (2005), Biochem. J., 388, 387-392.
[Hayeshi 2007] Hayeshi, R.; Mutingwende, I.; Mavengere, W.; Masiyanise, V.; Mukanganyama, S. The inhibition of human glutathione S-transferases activity by plant polyphenolic compounds ellagic acid and curcumin (2007), Food Chem. Toxicol., 45, 286-295.
[Wang 2005] Wang, L.; Xu, J.; Ji, C.; Gu, S.; Lv, Y.; Li, S.; Xu, Y.; Xie, Y.; Mao, Y. Cloning, expression and characterization of human glutathione S-transferase Omega 2 (2005), Int. J. Mol. Med., 16, 19-27.
[Ricci 2005] Ricci, G.; De Maria, F.; Antonini, G.; Turella, P.; Bullo, A.; Stella, L.; Filomeni, G.; Federici, G.; Caccuri, A.M. 7-Nitro-2,1,3-benzoxadiazole derivatives, a new class of suicide inhibitors for glutathione S-transferases. Mechanism of action of potential anticancer drugs (2005), J. Biol. Chem., 280, 26397-26405.
[Tars 2006] Tars, K.; Larsson, A.K.; Shokeer, A.; Olin, B.; Mannervik, B.; Kleywegt, G.J. Structural basis of the suppressed catalytic activity of wild-type human glutathione transferase T1-1 compared to its W234R mutant (2006), J. Mol. Biol., 355, 96-105.
[Griswold 2006] Griswold, K.E.; Aiyappan, N.S.; Iverson, B.L.; Georgiou, G. The evolution of catalytic efficiency and substrate promiscuity in human theta class 1-1 glutathione transferase (2006), J. Mol. Biol., 364, 400-410.
[Zhao 2006] Zhao, X.; Fan, Y.; Shen, J.; Wu, Y.; Yin, Z. Human glutathione S-transferase P1 suppresses MEKK1-mediated apoptosis by regulating MEKK1 kinase activity in HEK293 cells (2006), Mol. Cells, 21, 395-400.
[Cannady 2006] Cannady, E.A.; Chien, C.; Jones, T.M.; Borel, A.G. In vitro metabolism of the epoxide substructure of cryptophycins by cytosolic glutathione S-transferase: species differences and stereoselectivity (2006), Xenobiotica, 36, 659-670.
[Torres-Rivera 2008a] Torres-Rivera, A.; Landa, A. Glutathione transferases from parasites: a biochemical view (2008), Acta Trop., 105, 99-112.
[Kurtovic 2008a] Kurtovic, S.; Grehn, L.; Karlsson, A.; Hellman, U.; Mannervik, B. Glutathione transferase activity with a novel substrate mimics the activation of the prodrug azathioprine (2008), Anal. Biochem., 375, 339-344.
[Eklund 2007] Eklund, B.I.; Gunnarsdottir, S.; Elfarra, A.A.; Mannervik, B. Human glutathione transferases catalyzing the bioactivation of anticancer thiopurine prodrugs (2007), Biochem. Pharmacol., 73, 1829-1841.
[Ivarsson 2007] Ivarsson, Y.; Norrgard, M.A.; Hellman, U.; Mannervik, B. Engineering the enantioselectivity of glutathione transferase by combined active-site mutations and chemical modifications (2007), Biochim. Biophys. Acta, 1770, 1374-1381.
[Cho 2007] Cho, H.Y.; Kong, K.H. Study on the biochemical characterization of herbicide detoxification enzyme, glutathione S-transferase (2007), Biofactors, 30, 281-287.
[Zheng 2008] Zheng, K.; Board, P.G.; Fei, X.; Sun, Y.; Lv, S.; Yan, G.; Liu, J.; Shen, J.; Luo, G. A novel selenium-containing glutathione transferase zeta1-1, the activity of which surpasses the level of some native glutathione peroxidases (2008), Int. J. Biochem. Cell Biol., 40, 2090-2097.
[Fujikawa 2008] Fujikawa, Y.; Urano, Y.; Komatsu, T.; Hanaoka, K.; Kojima, H.; Terai, T.; Inoue, H.; Nagano, T. Design and synthesis of highly sensitive fluorogenic substrates for glutathione S-transferase and application for activity imaging in living cells (2008), J. Am. Chem. Soc., 130, 14533-14543.
[Huang 2008b] Huang, Y.C.; Misquitta, S.; Blond, S.Y.; Adams, E.; Colman, R.F. Catalytically active monomer of glutathione S-transferase pi and key residues involved in the electrostatic interaction between subunits (2008), J. Biol. Chem., 283, 32880-32888.
[Parker 2008] Parker, L.J.; Ciccone, S.; Italiano, L.C.; Primavera, A.; Oakley, A.J.; Morton, C.J.; Hancock, N.C.; Bello, M.L.; Parker, M.W. The anti-cancer drug chlorambucil as a substrate for the human polymorphic enzyme glutathione transferase P1-1: kinetic properties and crystallographic characterisation of allelic variants (2008), J. Mol. Biol., 380, 131-144.
[Kurtovic 2008b] Kurtovic, S.; Shokeer, A.; Mannervik, B. Diverging catalytic capacities and selectivity profiles with haloalkane substrates of chimeric alpha class glutathione transferases (2008), Protein Eng. Des. Sel., 21, 329-341.
[Wu 2007] Wu, Y.; Shen, J.; Yin, Z. Expression, purification and functional analysis of hexahistidine-tagged human glutathione S-transferase P1-1 and its cysteinyl mutants (2007), Protein J., 26, 359-370.
[Jenkins 2008] Jenkins, R.E.; Kitteringham, N.R.; Goldring, C.E.; Dowdall, S.M.; Hamlett, J.; Lane, C.S.; Boerma, J.S.; Vermeulen, N.P.; Park, B.K. Glutathione-S-transferase pi as a model protein for the characterisation of chemically reactive metabolites (2008), Proteomics, 8, 301-315.
[Josephy 2009] Josephy, P.D.; Kent, M.; Mannervik, B. Single-nucleotide polymorphic variants of human glutathione transferase T1-1 differ in stability and functional properties (2009), Arch. Biochem. Biophys., 490, 24-29.
[Larsson 2010] Larsson, A.K.; Shokeer, A.; Mannervik, B. Molecular evolution of theta-class glutathione transferase for enhanced activity with the anticancer drug 1,3-bis-(2-chloroethyl)-1-nitrosourea and other alkylating agents (2010), Arch. Biochem. Biophys., 497, 28-34.
[Balogh 2010] Balogh, L.M.; Le Trong, I.; Kripps, K.A.; Shireman, L.M.; Stenkamp, R.E.; Zhang, W.; Mannervik, B.; Atkins, W.M. Substrate specificity combined with stereopromiscuity in glutathione transferase A4-4-dependent metabolism of 4-hydroxynonenal (2010), Biochemistry, 49, 1541-1548.
[Pezzola 2010] Pezzola, S.; Antonini, G.; Geroni, C.; Beria, I.; Colombo, M.; Broggini, M.; Mongelli, N.; Leboffe, L.; MacArthur, R.; Mozzi, A.F.; Federici, G.; Caccuri, A.M. Role of glutathione transferases in the mechanism of brostallicin activation (2010), Biochemistry, 49, 226-235.
[Blikstad 2008] Blikstad, C.; Shokeer, A.; Kurtovic, S.; Mannervik, B. Emergence of a novel highly specific and catalytically efficient enzyme from a naturally promiscuous glutathione transferase (2008), Biochim. Biophys. Acta, 1780, 1458-1463.
[Shokeer 2010] Shokeer, A.; Mannervik, B. Residue 234 is a master switch of the alternative-substrate activity profile of human and rodent theta class glutathione transferase T1-1 (2010), Biochim. Biophys. Acta, 1800, 466-473.
[Gildenhuys 2010] Gildenhuys, S.; Dobreva, M.; Kinsley, N.; Sayed, Y.; Burke, J.; Pelly, S.; Gordon, G.P.; Sayed, M.; Sewell, T.; Dirr, H.W. Arginine 15 stabilizes an S(N)Ar reaction transition state and the binding of anionic ligands at the active site of human glutathione transferase A1-1 (2010), Biophys. Chem., 146, 118-125.
[Wang 2009] Wang, J.; Wang, S.; Song, D.; Zhao, D.; Sha, Y.; Jiang, Y.; Jing, Y.; Cheng, M. Chalcone derivatives inhibit glutathione S-transferase P1-1 activity: insights into the interaction mode of alpha, beta-unsaturated carbonyl compounds (2009), Chem. Biol. Drug Des., 73, 511-514.
[Yang 2010] Yang, X.; Liu, G.; Li, H.; Zhang, Y.; Song, D.; Li, C.; Wang, R.; Liu, B.; Liang, W.; Jing, Y.; Zhao, G. Novel oxadiazole analogues derived from ethacrynic acid: design, synthesis, and structure-activity relationships in inhibiting the activity of glutathione S-transferase P1-1 and cancer cell proliferation (2010), J. Med. Chem., 53, 1015-1022.
[Appiah-Opong 2009] Appiah-Opong, R.; Commandeur, J.N.; Istyastono, E.; Bogaards, J.J.; Vermeulen, N.P. Inhibition of human glutathione S-transferases by curcumin and analogues (2009), Xenobiotica, 39, 302-311.
[Achilonu 2010] Achilonu, I.; Gildenhuys, S.; Fisher, L.; Burke, J.; Fanucchi, S.; Sewell, B.T.; Fernandes, M.; Dirr, H.W. The role of a topologically conserved isoleucine in glutathione transferase structure, stability and function (2010), Acta Crystallogr. Sect. F, 66, 776-780.
[Wang 2011] Wang, B.; Peng, Y.; Zhang, T.; Ding, J. Crystal structures and kinetic studies of human Kappa class glutathione transferase provide insights into the catalytic mechanism (2011), Biochem. J., 439, 215-225.
[Board 2013] Board, P.; Menon, D. Glutathione transferases, regulators of cellular metabolism and physiology (2013), Biochim. Biophys. Acta, 1830, 3267-3288.
[Norrgard 2011] Norrgard, M.A.; Hellman, U.; Mannervik, B. Cys-X scanning for expansion of active-site residues and modulation of catalytic functions in a glutathione transferase (2011), J. Biol. Chem., 286, 16871-16878.
[Mukanganyama 2011] Mukanganyama, S.; Bezabih, M.; Robert, M.; Ngadjui, B.T.; Kapche, G.F.; Ngandeu, F.; Abegaz, B. The evaluation of novel natural products as inhibitors of human glutathione transferase P1-1 (2011), J. Enzyme Inhib. Med. Chem., 26, 460-467.
[Koutsoumpli 2012] Koutsoumpli, G.E.; Dimaki, V.D.; Thireou, T.N.; Eliopoulos, E.E.; Labrou, N.E.; Varvounis, G.I.; Clonis, Y.D. Synthesis and study of 2-(pyrrolesulfonylmethyl)-N-arylimines: a new class of inhibitors for human glutathione transferase A1-1 (2012), J. Med. Chem., 55, 6802-6813.
[Chronopoulou 2012a] Chronopoulou, E.; Papageorgiou, A.; Markoglou, A.; Labrou, N. Inhibition of human glutathione transferases by pesticides: development of a simple analytical assay for the quantification of pesticides in water (2012), J. Mol. Catal. B, 81, 43-51.
[Yin 2013] Yin, L.; Song, J.; Board, P.G.; Yu, Y.; Han, X.; Wei, J. Characterization of selenium-containing glutathione transferase zeta1-1 with high GPX activity prepared in eukaryotic cells (2013), J. Mol. Recognit., 26, 38-45.
[Dourado 2010] Dourado, D.F.; Fernandes, P.A.; Ramos, M.J. Glutathione transferase classes alpha, pi, and mu: GSH activation mechanism (2010), J. Phys. Chem. B, 114, 12972-12980.
[Ahmad 2013] Ahmad, S.; Niegowski, D.; Wetterholm, A.; Haeggstroem, J.Z.; Morgenstern, R.; Rinaldo-Matthis, A. Catalytic characterization of human microsomal glutathione S-transferase 2: identification of rate-limiting steps (2013), Biochemistry, 52, 1755-1764.
[Shroads 2015] Shroads, A.L.; Coats, B.S.; Langaee, T.; Shuster, J.J.; Stacpoole, P.W. Chloral hydrate, through biotransformation to dichloroacetate, inhibits maleylacetoacetate isomerase and tyrosine catabolism in humans (2015), Drug Metab. Pers. Ther., 30, 49-55 .
[Zompra 2016] Zompra, A.; Georgakis, N.; Pappa, E.; Thireou, T.; Eliopoulos, E.; Labrou, N.; Cordopatis, P.; Clonis, Y. Glutathione analogues as substrates or inhibitors that discriminate between allozymes of the MDR-involved human glutathione transferase P1-1 (2016), Biopolymers, 106, 330-344 .
[Dai 2019] Dai, W.; Samanta, S.; Xue, D.; Petrunak, E.M.; Stuckey, J.A.; Han, Y.; Sun, D.; Wu, Y.; Neamati, N. Structure-based design of N-(5-phenylthiazol-2-yl)acrylamides as novel and potent glutathione S-transferase omega 1 inhibitors (2019), J. Med. Chem., 62, 3068-3087 .
[Xie 2020] Xie, Y.; Tummala, P.; Oakley, A.J.; Deora, G.S.; Nakano, Y.; Rooke, M.; Cuellar, M.E.; Strasser, J.M.; Dahlin, J.L.; Walters, M.A.; Casarotto, M.G.; Board, P.G.; Baell, J.B. Development of benzenesulfonamide derivatives as potent glutathione transferase omega-1 inhibitors (2020), J. Med. Chem., 63, 2894-2914 .